# TRIM11 (tripartite motif containing 11)

Organism: Homo sapiens
Source: PhosphoSitePlus regulatory sites

Modified sites with a known effect (1):
- K458 ubiquitylation: PMTICRPkGGSGDTL | function: molecular association, regulation | process: autophagy, induced | protein binding: SQSTM1 (induced) | note: promotes AIM2 degradation via SQSTM1-dependent autophagy | PMID 27498865

Protein type: EC 6.3.2.-; EC 6.3.2.19; Ligase; UBIQUITIN LIGASE; Ubiquitin conjugating system; Ubiquitin ligase
UniProt: Q96F44
